Rfx3 (MGI:MGI:106582)
Organism: Mus musculus
Type: Gene Ontology causal activity model

Annotated activities:
- Rfx3 acts causally upstream of or within determination of left/right symmetry [mutant phenotype: PMID 15121860]
- Rfx3 has sequence-specific DNA binding [direct assay: PMID 24531968]